Text mining of the figure suggests these Caenorhabditis elegans genes: daf-2, age-1, akt-1, daf-16

Caption: Proposed model for the potential role of NSBP-1 in the insulin pathway. DAF-2 signals through the AGE-1 signaling cascade activate AKT-1 by phosphorylation. These kinases in turn regulate DAF-16 and NSBP-1 negatively. In the absence of insulin signaling, NSBP-1 binds to DAF-16 in the nucleus to regulate insulin signaling-mediated dauer formation, fat storage, and oxidative stress
Paper: NSBP-1 mediates the effects of cholesterol on insulin/IGF-1 signaling in Caenorhabditis elegans. Mi Cheong Cheong, et al. Cell Mol Life Sci. ;70(9):1623-1636. PMC3759162, F7
Pathway figure: Proposed model for the potential role of NSBP-1 in the insulin pathway
